MIER1: pathway-derived functional interactions
Reactome functional interaction network. Organism: Homo sapiens.

- MIER1 is acted on by [expression control] PAX5.